# mhpB (2,3-dihydroxyphenylpropionate/2,3-dihydroxicinnamic acid 1,2-dioxygenase, P17295), Cupriavidus necator

Lipid metabolism enzyme curated in SwissLipids (SLP:000001890). Curated reactions: 2.

1. 1 3-(2,3-dihydroxyphenyl)propanoate + 1 O2 => 1 H+ + 1 (2Z,4E)-2-hydroxy-6-oxonona-2,4-dienedioate (RHEA:23841)
2. 1 (2E)-3-(2,3-dihydroxyphenyl)prop-2-enoate + 1 O2 => 1 H+ + 1 (2Z,4E,7E)-2-hydroxy-6-oxonona-2,4,7-trienedioate (RHEA:25055)